Sanguinarine inhibits growth and invasion and induces apoptosis of gastric cancer cells via regulation of the DUSP4/ERK pathway
Sanguinarine inhibits growth and invasion of gastric cancer cells via regulation of the DUSP4/ERK pathway. Rui Zhang, et al. J Cell Mol Med. 2017 Jun;21(6):1117-1127. PMC5431127, F6

Sanguinarine inhibits growth and invasion and induces apoptosis of gastric cancer cells via regulation of the DUSP4/ERK pathway. The graph located in the ceiling position represents lipid bilayer membranes. The molecular formula represents sanguinarine. The blue oval represents DUSP4 protein. The green oval below represents ERK protein.
